Organisation of MAP kinase cascades
Cell signalling in the cardiovascular system: an overview . Caroline P D Wheeler-Jones. Heart. 2005 Oct;91(10):1366-1374. PMC1769154, F4

Organisation of MAP kinase cascades. MAP kinase cascades are exemplified by the “classical” MAPK cascade. In this signalling pathway ligand binding to a GPCR triggers activation of the cascade by promoting the generation of second messengers and by recruiting adaptor molecules and non-receptor tyrosine kinases. This results in activation of a MAPK kinase kinase kinase and subsequent phosphorylation and activation of raf, a MAPK kinase kinase. Raf can then phosphorylate the dual specificity kinase MEK (an MAPK kinase) which directly phosphorylates ERK1/2 (a MAPK). Negative feedback then allows for signal dampening or desensitisation. Within the “classical” MAPK cascade ERK1/2 promotes the induction of dual specificity MAPK phosphatases (MKP-1 and-2), thus initiating its own deactivation and limiting cellular responses in the absence of continued stimulus input. There is also growing evidence of crosstalk between the different MAPK pathways. For example, it is thought that the proliferative effect of vascular endothelial growth factor on endothelial cells requires the sequential activation of ERK1/2 and JNKs. These studies have been strongly influenced by the availability of selective pharmacological tools that block the MAPKs themselves or target upstream components of the various cascades.

Text mining of the figure suggests these Homo sapiens genes: MAP2K2, MAPK14, MAPK1, MAP2K1, MAPK3, MAPK10, MAPK13, MAPK12, NMUR1, KAT5, MAPK9, ARAF, BRAF, MAPK11, MAPK8, RAF1
